Acetyl-CoA biosynthesis in Halalkalibacterium halodurans (strain ATCC BAA-125 / DSM 18197 / FERM 7344 / JCM 9153 / C-125) (Bacillus halodurans)

Class: Metabolic intermediate biosynthesis

Sub-pathway: acetyl-CoA from acetate
Step 1 of 2: Acetate kinase, gene ackA (BH3192), UniProt Q9K815, EC 2.7.2.1
  acetate + ATP = acetyl phosphate + ADP [RHEA:11352]
  Cofactors: Mg(2+), Mn(2+)
  Location: Cytoplasm
  Evidence for the pathway: by sequence model
